Drug group: Bumadizone
KEGG drug group DG00748

Class:
  Anti-inflammatory
  DG01504  Nonsteroidal anti-inflammatory drug (NSAID)
  DG01906  Anti-inflammatory drug, acetic acid derivatives

Members:
  D07264  Bumadizone (INN)
  D07549  Bumadizone calcium salt hemihydrate

Comment:
  ATC code: M01AB07
